ModelSEED biochemistry: compounds

Escherichia coli serotype O:21/Salmonella enterica serotype O:38 O antigen repeat unit (cpd46011): formula C34H58N2O26, charge 0, mass 910.83; SMILES CC(=O)N[C@@H]1[C@@H](O[C@@H]2O[C@H](CO)[C@@H](O[C@@H]3O[C@H](CO)[C@H](O[C@@H]4O[C@H](CO)[C@H](O)[C@H](O)[C@H]4O)[C@H](O)[C@H]3O)[C@H](O)[C@H]2O[C@@H]2O[C@H](CO)[C@@H](O)[C@H](O)[C@H]2NC(C)=O)[C@@H](O)[C@@H](CO)O[C@H]1O; InChIKey MBUKHIOANFZSMX-LUWMPPSQSA-N; synonyms Salmonella enterica group P O antigen repeat unit; beta-D-Gal-(1->4)-beta-D-Gal-(1->4)-[beta-D-GlcNAc-(1->2)]-beta-D-Glc-(1->3)-beta-D-GalNAc; beta-D-galactopyranosyl-(1->4)-beta-D-galactopyranosyl-(1->4)-[N-acetyl-beta-D-galactosaminyl-(1->2)]-beta-D-glucopyranosyl-(1->3)-N-acetyl-beta-D-galactosamine; MetaCyc CPD-23919
x-dglc-HEX-1:4 (cpd46012): synonyms Glcf; MetaCyc X-DGLC-HEX-1:4
Salmonella enterica serotype O:58 O antigen repeat unit (cpd46013): formula C37H63N5O21, charge 0, mass 913.926; SMILES CC(=O)N[C@@H]1[C@@H](O[C@H]2[C@H](O)[C@@H](CO)O[C@H](O)[C@@H]2NC(C)=O)O[C@@H](C)[C@H](O)[C@H]1O[C@H]1O[C@H](CO[C@H]2O[C@H](C)[C@@H](NC(=O)[C@@H](C)NC(=O)C[C@H](C)O)[C@H](O)[C@H]2O)[C@@H](O)[C@H](O)[C@H]1NC(C)=O; InChIKey CMKWZNPKKNPEMF-AKUTYTMQSA-N; synonyms 4-deoxy-4-{[(S-3-hydroxybutanoyl-D-alanyl]amino}-beta-D-quinovosyl-(1->6)-N-acetyl-alpha-D-glucosaminyl-(1->3)-N-acetyl-alpha-L-quinovosamiyl-(1->3)-N-acetyl-alpha-D-glucosamine; beta-D-Qui4N(D-Ala-SHb)-(1->6)-alpha-D-GlcNAc-(1->3)-alpha-L-QuiNAc-(1->3)-alpha-D-GlcNAc; MetaCyc CPD-23852
Salmonella enterica serotype O:41 O antigen repeat unit (cpd46014): formula C28H48N2O20, charge 0, mass 732.689; SMILES CC(=O)N[C@@H]1[C@@H](O[C@H]2[C@H](O)[C@@H](CO)O[C@H](O)[C@@H]2NC(C)=O)O[C@@H](C)[C@H](O)[C@H]1O[C@H]1O[C@H](CO)[C@@H](O[C@@H]2O[C@H](CO)[C@@H](O)[C@H](O)[C@@H]2O)[C@H](O)[C@H]1O; InChIKey SQGOLHLOTXOXPU-XBFQKGTOSA-N; synonyms Salmonella enterica group S O antigen repeat unit; beta-D-Man-(1->4)-alpha-D-Glc-(1->3)-alpha-L- QuiNAc-(1->3)-alpha-D-GlcNAc; beta-D-mannopyranosyl-(1->4)-alpha-D-glucopyranosyl-(1->3)-alpha-N-acetyl-L-quinovosamiyl-(1->3)-N-acetyl-alpha-D-glucosamine; MetaCyc CPD-23787
Vibrio cholerae serogroup O1 O-antigen repeat unit (cpd46015): formula C10H19NO7, charge 0, mass 265.263; SMILES C[C@H]1O[C@H](O)[C@@H](O)[C@@H](O)[C@@H]1NC(=O)C(O)CCO; InChIKey VURGNIBIPWBMOT-OLXCVQKGSA-N; MetaCyc CPD-25699
Escherichia coli serotype O:152 O antigen repeat unit (cpd46016): formula C34H58N2O28P, charge -1, mass 973.802; SMILES CC(=O)N[C@@H]1[C@@H](O[C@@H]2O[C@H](CO)[C@@H](O)[C@H](O)[C@H]2O[C@H]2O[C@H](COP(=O)([O-])O[C@H]3O[C@H](CO)[C@@H](O[C@H]4O[C@@H](C)[C@H](O)[C@@H](O)[C@H]4O)[C@H](O)[C@H]3NC(C)=O)[C@@H](O)[C@H](O)[C@H]2O)[C@H](O)[C@@H](CO)O[C@H]1O; InChIKey VLWMTAQKVDHORJ-QOZSRWJDSA-M; synonyms Shigella flexneri serotype D12 O antigen repeat unit; beta-L-Rha-(1->4)-alpha-D-GlcNAc-(1->P->6)-alpha-D-Glc-(1->2)-beta-D-Glc-(1->3)-beta-D-GlcNAc; beta-L-rhamnopyranosyl-(1->4)-N-acetyl-alpha-D-glucosaminyl-(1->phosphoryl->6)-alpha-D-glucopyranosyl-(1->2)-beta-D-glucopyranosyl-(1->3)-N-acetyl-beta-D-glucosamine; MetaCyc CPD-24124
Escherichia coli serotype O:44 O antigen repeat unit (cpd46017): formula C32H55NO26, charge 0, mass 869.778; SMILES CC(=O)N[C@@H]1[C@@H](O[C@@H]2O[C@H](CO)[C@@H](O)[C@H](O[C@H]3O[C@H](CO)[C@@H](O)[C@H](O)[C@H]3O)[C@@H]2O[C@H]2O[C@H](CO)[C@@H](O)[C@H](O)[C@@H]2O[C@H]2O[C@H](CO)[C@@H](O)[C@H](O)[C@@H]2O)[C@H](O)[C@@H](CO)O[C@@H]1O; InChIKey PABWHNBYOHQNGR-FYFFCZDWSA-N; synonyms Salmonella enterica group H O antigen repeat unit; Salmonella enterica serotype O:6,14 O antigen repeat unit; alpha-D-Man-(1->2)-alpha-D-Man-(1->2)-[alpha-D-Glc-(1->3)]-beta-D-Man-(1->3)-alpha-D-GlcNAc; alpha-D-mannosyl-(1->2)-alpha-D-mannosyl-(1->2)-[alpha-D-glucosyl-(1->3)]-beta-D-mannosyl-(1->3)-N-acetyl-alpha-D-glucosamine; MetaCyc CPD-23952
Escherichia coli serotype O:85 O antigen repeat unit (cpd46018): formula C34H58N2O26, charge 0, mass 910.83; SMILES CC(=O)N[C@@H]1[C@H](OC[C@@H](O)[C@@H]2O[C@@H](O[C@H]3[C@H](O)[C@@H](CO)O[C@@H](O)[C@@H]3NC(C)=O)[C@H](O)[C@H]2O)O[C@H](CO)[C@@H](O)[C@@H]1O[C@H]1O[C@H](CO)[C@H](O[C@H]2O[C@@H]([C@H](O)CO)[C@H](O)[C@H]2O)[C@H](O)[C@H]1O; InChIKey DTYLRJAFSGJRRX-MKAJGMTRSA-N; synonyms alpha-D-Galf-(1->4)-alpha-D-Gal-(1->3)-beta-D-ManNAc-(1->6)-beta-D-Galf-(1->3)-beta-D-GlcNAc; alpha-D-galactofuranosylf-(1->4)-alpha-D-galactopyranosyl-(1->3)-N-acetyl-beta-D-mannosaminyl-(1->6)-beta-D-galactofuranosyl-(1->3)-N-acetyl-beta-D-glucosamine; MetaCyc CPD-23896
Salmonella enterica serotype O:54 O antigen repeat unit (cpd46019): formula C16H28N2O11, charge 0, mass 424.404; SMILES CC(=O)N[C@@H]1[C@H](O[C@H]2[C@H](O)[C@@H](CO)O[C@@H](O)[C@H]2NC(C)=O)O[C@H](CO)[C@@H](O)[C@@H]1O; InChIKey FJGXDMQHNYEUHI-FZVFFMNZSA-N; synonyms N-acetyl-beta-D-mannosaminyl-(1->3)-N-acetyl-beta-D-mannosamine; beta-D-ManNAc-(1->3)-beta-D-ManNAc; MetaCyc CPD-23840
Escherichia coli serotype O:17 O antigen repeat unit (cpd46020): formula C32H55NO26, charge 0, mass 869.778; SMILES CC(=O)N[C@@H]1[C@@H](O[C@@H]2O[C@H](CO)[C@@H](O)[C@H](O)[C@@H]2O[C@H]2O[C@H](CO)[C@@H](O)[C@H](O)[C@@H]2O[C@H]2O[C@H](CO)[C@@H](O)[C@H](O)[C@@H]2O)[C@H](O)[C@@H](CO[C@H]2O[C@H](CO)[C@@H](O)[C@H](O)[C@H]2O)O[C@@H]1O; InChIKey LVGDXYQFZSODBY-VUENKHIFSA-N; synonyms alpha-D-Man-(1->2)-alpha-D-Man-(1->2)-beta-D-Man-(1->3)-[alpha-D-Glc-(1->6)-]-alpha-D-GlcNAc; alpha-D-mannosyl-(1->2)-alpha-D-mannosyl-(1->2)-beta-D-mannosyl-(1->3)-[alpha-D-glucopyranosyl-(1->6)-]N-acetyl-alpha-D-glucosamine; MetaCyc CPD-23772
Escherichia coli serotype O:52 O antigen repeat unit (cpd46021): formula C13H24O10, charge 0, mass 340.327; SMILES CC(O)[C@@H]1O[C@@H](O[C@@H]2[C@H](O)[C@H](O)O[C@H](CCO)[C@H]2O)[C@H](O)[C@H]1O; InChIKey LAZUNARAQQQVLC-ZPKLBQDUSA-N; synonyms beta-D-Fucf,3)-beta-6DManHep; beta-D-fucofuranosyl-(1->3)-beta-6-deoxy-D-manno-heptose; MetaCyc CPD-24311
Escherichia coli serotype O:107 O antigen repeat unit (cpd46022): formula C36H61N3O25, charge 0, mass 935.883; SMILES CC(=O)N[C@@H]1[C@@H](O[C@@H]2O[C@H](CO)[C@H](O[C@@H]3O[C@H](CO)[C@@H](O[C@@H]4O[C@@H](C)[C@H](O)[C@@H](O[C@@H]5O[C@H](CO)[C@H](O)[C@H](O)[C@H]5NC(C)=O)[C@H]4O)[C@H](O)[C@H]3NC(C)=O)[C@H](O)[C@H]2O)[C@@H](O)[C@@H](CO)O[C@@H]1O; InChIKey GWLIZOYYGFOKDQ-BBGLYWKESA-N; synonyms N-acetyl-beta-D-galactosaminyl-(1->3)-alpha-L-rhamnosyl-(1->4)-N-acetyl-alpha-D-glucosaminyl-[1->4]-beta-D-galactosyl-[1->3]-N-acetyl-alpha-D-galactosamine; beta-D-GalNAc-(1->3)-alpha-L-Rha-(1->4)-alpha-D-GlcNAc-(1->4)-beta-D-Gal-(1->3)-GalNAc; MetaCyc CPD-24102
Escherichia coli serotype O:118 O antigen repeat unit (cpd46023): formula C27H50N3O21P, charge 0, mass 783.673; SMILES CC(=[NH2+])N[C@@H]1[C@H](O[C@H]2[C@H](O)[C@@H](CO)O[C@@H](O)[C@@H]2NC(C)=O)O[C@@H](C)[C@@H](O)[C@H]1O[C@H]1O[C@H](COP(=O)([O-])OC[C@@H](O)[C@@H](O)[C@@H](O)CO)[C@H](O)[C@H](O)[C@H]1O; InChIKey VGYMYUMRHXIWMZ-OOAJUAAQSA-N; synonyms D-Rib-ol-5P-(O->6)-alpha-D-Gal-(1->3)-alpha-L-FucNAm-(1->3)-beta-D-GlcNAc; D-ribitol 5-phosphate-(O->6)-alpha-D-galactopyranosyl-(1->3)-2,6-dideoxy-2-acetamidino-beta-L-galactosyl-(1->3)-N-acetyl-beta-D-glucosamine; MetaCyc CPD-23949
Salmonella enterica serotype O:18 O antigen repeat unit (cpd46024): formula C26H45NO21, charge 0, mass 707.636; SMILES CC(=O)N[C@@H]1[C@@H](O[C@@H]2O[C@H](CO)[C@@H](O)[C@H](O)[C@@H]2O[C@H]2O[C@H](CO)[C@@H](O)[C@H](O)[C@@H]2O[C@H]2O[C@H](CO)[C@@H](O)[C@H](O)[C@@H]2O)[C@@H](O)[C@@H](CO)O[C@@H]1O; InChIKey SKPJUNOTTXNFEX-BBWYHYPRSA-N; synonyms Salmonella enterica group K O antigen repeat unit; alpha-D-Man-(1->2)-alpha-D-Man-(1->2)-beta-D-Man-(1->3)-alpha-D-GalNAc; alpha-D-mannopyranosyl-(1->2)-alpha-D-mannopyranosyl-(1->2)-beta-D-mannopyranosyl-(1->3)-N-acetyl-alpha-D-galactosamine; MetaCyc CPD-23889
Salmonella enterica serotype O:51 O antigen repeat unit (cpd46025): formula C36H61N3O26, charge 0, mass 951.882; SMILES CC(=O)N[C@@H]1[C@@H](O[C@H]2O[C@H](CO)[C@H](O)[C@H](O[C@@H]3O[C@H](CO)[C@H](O[C@H]4O[C@H](CO)[C@@H](O)[C@H](O)[C@H]4O)[C@H](O[C@@H]4O[C@H](CO)[C@@H](O)[C@H](O)[C@H]4NC(C)=O)[C@H]3O)[C@H]2NC(C)=O)[C@H](O)[C@@H](CO)O[C@H]1O; InChIKey NCXCVNQVKUMSKZ-YCUMLZNMSA-N; synonyms alpha-D-Glc-(1->4)-[beta-D-GlcNAc-(1->3)]-beta-D-Gal-(1->3)-alpha-D-GalNAc-(1->3)-beta-D-GlcNAc; alpha-D-glucopyranosyl-(1->4)-[N-acetyl-beta-D-glucosaminyl-(1->3)]-beta-D-galactopyranosyl-(1->3)-N-acetyl-alpha-D-galactosaminyl-(1->3)-N-acetyl-beta-D-glucosamine; MetaCyc CPD-23832
Salmonella enterica serotype O:6,7 O antigen repeat unit (group C4) (cpd46026): formula C38H65NO31, charge 0, mass 1031.92; SMILES CC(=O)N[C@@H]1[C@@H](O[C@@H]2O[C@H](CO)[C@@H](O)[C@H](O[C@H]3O[C@H](CO)[C@@H](O)[C@H](O)[C@H]3O)[C@@H]2O[C@H]2O[C@H](CO)[C@@H](O)[C@H](O)[C@@H]2O[C@H]2O[C@H](CO)[C@@H](O)[C@H](O)[C@@H]2O[C@@H]2O[C@H](CO)[C@@H](O)[C@H](O)[C@@H]2O)[C@H](O)[C@@H](CO)O[C@H]1O; InChIKey AYYVJOBEWNMOAJ-BFPWXPKFSA-N; synonyms Salmonella enterica group C4 O antigen repeat unit; Salmonella enterica serotype O6,7; Salmonella enterica serotype O:6,7; beta-D-Man-(1->2)-alpha-D-Man-(1->2)-alpha-D-Man-(1->2)-[alpha-D-Glu-(1->3)]-beta-D-Man-(1->3)-beta-D-GlcNAc; beta-D-mannopyranosyl-(1->2)-alpha-D-mannopyranosyl-(1->2)-alpha-D-mannopyranosyl-(1->2)-[alpha-D-glucopyranosyl-(1->3)]-beta-D-mannopyranosyl-(1->3)-N-acetyl-beta-D-glucosamine; MetaCyc CPD-23763
Escherichia coli serotype O:171 O antigen repeat unit (cpd46027): formula C41H65N2O31, charge -1, mass 1081.959; SMILES CC(=O)N[C@@H]1[C@@H](O[C@@H]2O[C@H](CO)[C@H](O)[C@H](O[C@@H]3O[C@H](CO[C@@H]4O[C@H](CO[C@]5(C(=O)[O-])C[C@H](O)[C@@H](NC(C)=O)[C@H]([C@H](O)[C@@H](COC(C)=O)OC(C)=O)O5)[C@H](O)[C@H](O)[C@H]4O)[C@@H](O)[C@H](O)[C@H]3O)[C@H]2O)[C@@H](O)[C@@H](CO)O[C@H]1O; InChIKey LSWBQLVGCDEFMU-PJXWSUCLSA-M; synonyms N7,9-triacetyl-alpha-neuraminyl-(2->6)-beta-D-galactosyl-(1->6)-beta-D-glucopyranosyl-(1->3)-beta-D-galactosyl-(1->3)-N-acetyl-beta-D-galactosamine; alpha-Neu5,7,9Ac3-(2->6)-beta-D-Gal-(1->6)-beta-D-Glcl-(1->3)-beta-D-Gal-(1->3)-beta-D-GalNAc; MetaCyc CPD-24061
Salmonella enterica serotype O:67 O antigen repeat unit (cpd46028): formula C14H24O12, charge 0, mass 384.336; SMILES CC(=O)O[C@H]1[C@H](O[C@@H]2[C@@H](O)[C@@H](O)O[C@H](CO)[C@@H]2O)O[C@@H]([C@H](O)CO)[C@@H]1O; InChIKey YWSNBYQFMGNDND-XSYIBMGTSA-N; synonyms 2-O-acetyl-beta-D-Galf-(1->3)-alpha-D-Gal; 2-O-acetyl-beta-D-galactofuranosyl-(1->3)-alpha-D-galactosose; MetaCyc CPD-23946
Escherichia coli serotype O:127 O antigen repeat unit (cpd46029): formula C32H52N2O22, charge 0, mass 816.763; SMILES CC(=O)N[C@@H]1[C@@H](O[C@H]2O[C@H](CO)[C@H](O)[C@H](O[C@@H]3O[C@H](CO)[C@H](O)[C@H](O)[C@H]3O[C@@H]3O[C@@H](C)[C@@H](OC(C)=O)[C@@H](OC(C)=O)[C@@H]3O)[C@H]2NC(C)=O)[C@@H](O)[C@@H](CO)O[C@@H]1O; InChIKey YRUJIJVQPWRJHK-OIHVICFESA-N; synonyms 3,4-diacetyl-alpha-L-Fuc-(1->2)-beta-D-Gal-(1->3)-alpha-D-GalNAc-(1->3)-alpha-D-GalNAc; 3,4-diacetyl-alpha-L-fucopyranosyl-(1->2)-beta-D-galactopyranosyl-(1->3)-alpha-N-acetyl-D-galactopyranosyl-(1->3)-N-acetyl-alpha-D-galactosamine; MetaCyc CPD-23877
Salmonella enterica serotype O:50 O antigen repeat unit (Arizonae) (cpd46030): formula C34H58N2O24, charge 0, mass 878.831; SMILES CC(=O)N[C@@H]1[C@@H](O[C@H]2O[C@H](CO)[C@H](O)[C@H](O[C@@H]3O[C@H](CO)[C@@H](O)[C@H](O[C@@H]4O[C@H](CO)[C@H](O)[C@H](O)[C@H]4O[C@H]4O[C@@H](C)[C@@H](O)C[C@@H]4O)[C@H]3NC(C)=O)[C@H]2O)[C@H](O)[C@@H](CO)O[C@H]1O; InChIKey NXVBEBMQKUAPPU-CHBCUMMWSA-N; synonyms alpha-D-Col-(1->2)-beta-D-Gal-(1->3)-beta-D-GlcNAc-(1->3)-alpha-D-Gal-(1->3)-beta-D-GlcNAc; alpha-D-colitosyl-(1->2)-beta-D-galactosyl-(1->3)-beta-N-acetyl-D-glucosaminyl-(1->3)-alpha-D-galactopyranosyl-(1->3)-N-acetyl-beta-D-glucosamine; MetaCyc CPD-23820
Salmonella enterica serotype O:3 O antigen repeat unit (cpd46031): formula C18H32O15, charge 0, mass 488.442; SMILES C[C@H]1O[C@@H](O[C@@H]2[C@@H](O)[C@@H](O)O[C@H](CO)[C@@H]2O)[C@@H](O)[C@@H](O)[C@@H]1O[C@@H]1O[C@H](CO)[C@@H](O)[C@H](O)[C@@H]1O; InChIKey CWVRQJBCBCTFLT-FFLNLVLXSA-N; synonyms Salmonella enterica group E1 O antigen repeat unit; beta-L-Man-(1->4)-alpha-L-Rha-(1->3)-alpha-D-Gal; MetaCyc CPD-23727